MNXR136041: Palmitoyl-CoA desaturase (n-C16:0CoA -> n-C16:1CoA)

Reaction: hexadecanoyl-CoA (MNXM1106160) + O2 (MNXM735438) + NADPH (MNXM738702) = hexadecenoyl-CoA (MNXM56353) + NADP(+) (MNXM5) + 2 H2O (WATER)
Not balanced or not checked.
Compounds:
- hexadecanoyl-CoA (MNXM1106160; chebi:57379), C37H62N7O17P3S, charge -4, SMILES CCCCCCCCCCCCCCCC(=O)SCCNC(=O)CCNC(=O)[C@H](O)C(C)(C)COP(=O)([O-])OP(=O)([O-])OC[C@H]1O[C@@H](N2C=NC3=C2N=CN=C3N)[C@H](O)[C@@H]1OP(=O)([O-])[O-]
- O2 (MNXM735438; chebi:15379), O2, charge 0, SMILES O=O
- NADPH (MNXM738702; chebi:57783), C21H26N7O17P3, charge -4, SMILES NC(=O)C1=CN([C@@H]2O[C@H](COP(=O)([O-])OP(=O)([O-])OC[C@H]3O[C@@H](N4C=NC5=C4N=CN=C5N)[C@H](OP(=O)([O-])[O-])[C@@H]3O)[C@@H](O)[C@H]2O)C=CC1
- hexadecenoyl-CoA (MNXM56353; chebi:24549)
- NADP(+) (MNXM5; chebi:58349), C21H25N7O17P3, charge -3, SMILES NC(=O)C1=CC=C[N+]([C@@H]2O[C@H](COP(=O)([O-])OP(=O)([O-])OC[C@H]3O[C@@H](N4C=NC5=C4N=CN=C5N)[C@H](OP(=O)([O-])[O-])[C@@H]3O)[C@@H](O)[C@H]2O)=C1
- H2O (WATER; mnx:WATER), H2O, charge 0, SMILES [H]O[H]

The same reaction in each source database:
- ModelSEED rxn09459 (Palmitoyl-CoA desaturase (n-C16:0CoA -> n-C16:1CoA); DESAT16): NADPH + O2 + 2 H+ + Palmitoyl-CoA = 2 H2O + NADP + Hexadecenoyl-CoA
